enzyme N6-(dihydrolipoyl)lysine:NAD+ oxidoreductase
KEGG reaction R07618

## Equation
Enzyme N6-(dihydrolipoyl)lysine + NAD+ <=> Enzyme N6-(lipoyl)lysine + NADH + H+

## Compounds
  NAD+ (C00003, C21H28N7O14P2)
  NADH (C00004, C21H29N7O14P2)
  H+ (C00080, H)
  Enzyme N6-(lipoyl)lysine (C15972, C8H14NOS2R)
  Enzyme N6-(dihydrolipoyl)lysine (C15973, C8H16NOS2R)

## Substrate-product pairs
  NAD+ / NADH (RC00001)
  Enzyme N6-(lipoyl)lysine / Enzyme N6-(dihydrolipoyl)lysine (RC00583)

## Pathways
  Glycolysis / Gluconeogenesis (map00010)
  Citrate cycle (TCA cycle) (map00020)
  Valine, leucine and isoleucine degradation (map00280)
  Lysine degradation (map00310)
  Pyruvate metabolism (map00620)
  Propanoate metabolism (map00640)
  Lipoic acid metabolism (map00785)
  Metabolic pathways (map01100)
  Biosynthesis of secondary metabolites (map01110)
  Biosynthesis of cofactors (map01240)

## Modules
  Citrate cycle (TCA cycle, Krebs cycle) (M00009)
  Citrate cycle, second carbon oxidation, 2-oxoglutarate => oxaloacetate (M00011)
  Lysine degradation, lysine => saccharopine => acetoacetyl-CoA (M00032)
  Leucine degradation, leucine => acetoacetate + acetyl-CoA (M00036)
  Pyruvate oxidation, pyruvate => acetyl-CoA (M00307)

## Enzymes
  dihydrolipoyl dehydrogenase (EC 1.8.1.4)

## Orthologs
  dihydrolipoyl dehydrogenase (DLD, lpd, K00382): human DLD; budding yeast LPD1; Arabidopsis mtLPD1, LPD1, mtLPD2, AT4G16155; E. coli lpd

## Comment
  Oxo-acid dehydrogenase complexes, dihydrolipoyl dehydrogenase

## Cross-references
  RHEA: 15048
